Regulon: PedR regulon
Organism: Nostoc sp. PCC 7120
Source: RegPrecise 3
Regulator type: Transcription factor
Regulation mode: repressor (activator)
Size: 7 genes in 7 operons
Method: comparative genomics reconstruction; positions are relative to the first gene's start codon
Biological process: Photosynthesis; Carbon fixation
Effector: Trx, thioredoxin protein
Regulator family: LuxR
Regulator locus tag: asl2551
Regulog: PedR - Cyanobacteria

Regulated operons:
- ndhD. Sites: GAGTATTTATTCCT at -160 (score 4.2); GAGTATAAATTCCT at -119 (score 4.1); AAGTAACAATTCCT at -59 (score 4.3). Genes: ndhD (alr0348): NADH dehydrogenase subunit.
- pedR. Sites: AAGTATATTTAATT at -194 (score 4.5); AAGTACATATACCA at -33 (score 4.6). Genes: pedR (asl2551): Thioredoxin status sensitive transcription regulator, LuxR family.
- ndhD2. Site: AAGTATTTTTGCTT at -23 (score 4.5). Genes: ndhD2 (alr5050): NADH dehydrogenase subunit.
- chlN. Site: AAGCAAAATGACCA at -7 (score 3.7). Genes: chlN (all5076): Light-independent protochlorophyllide reductase subunit N.
- chlB. Site: AAGCACTTATAGTC at -56 (score 3.7). Genes: chlB (alr3441): Light-independent protochlorophyllide reductase subunit B.
- slr1957. Site: AAGCATGAATACTA at -157 (score 4.3). Genes: slr1957 (all2740): Conserved hypothetical protein.
- rpe. Site: AAGCATCAATACCG at -263 (score 4.2). Genes: rpe (alr0782): Ribulose-phosphate 3-epimerase.
